Regulon: RutR regulon
Organism: Pseudomonas fluorescens Pf-5
Source: RegPrecise 3
Regulator type: Transcription factor
Regulation mode: repressor
Size: 13 genes in 4 operons
Method: comparative genomics reconstruction; positions are relative to the first gene's start codon
Biological process: Pyrimidine utilization
Effector: Uracil
Regulator family: TetR
Regulator locus tag: PFL_0730
Regulog: RutR - Pseudomonadaceae

Regulated operons:
- tsx. Site: ACCTGACCCAAGAGCCAACT at -253 (score 5.4). Genes: tsx (PFL_4372): Nucleoside-binding outer membrane protein.
- COG0726-pucL-allC-allA-COG3748-pbuT2. Site: AGCTGACCATCCAGGCAAGT at -189 (score 5.7). Genes: COG0726 (PFL_4366): putative polysaccharide deacetylase family protein; pucL (PFL_4367): Uricase (EC 1.7.3.3); allC (PFL_4368): Allantoicase (EC 3.5.3.4); allA (PFL_4369): Ureidoglycolate hydrolase (EC 3.5.3.19); COG3748 (PFL_4370): hypothetical protein, COG3748; pbuT2 (PFL_4371): Xanthine/uracil permease.
- ppuA-ppuC-ppuD. Site: TCCTGACCCACTGGCCAGGA at -22 (score 5.4). Genes: ppuA (PFL_0728): Predicted ABC transporter, ATP-binding protein; ppuC (PFL_0727): Predicted ABC transporter, permease protein; ppuD (PFL_0726): Predicted ABC transporter, inner membrane protein precursor.
- pbuT-rutR-COG1739. Site: ACCTGAGCACCTGGACAGCT at -22 (score 5.3). Genes: pbuT (PFL_0731): Xanthine/uracil permease; rutR (PFL_0730): Transcriptional regulator RutR of pyrimidine catabolism, TetR family; COG1739 (PFL_0729): hypothetical protein, COG1739.
